Pathway figure: Proposed biosynthetic pathway for gliotoxin
Paper: PMC3640825
